Candidate Homo sapiens genes, from OCR of the figure and alias matching: PIK3R1, PIK3CA, GADD45B, NFKB2, AKT1, EGFR, TNFRSF10C, EP300, TP53, NRAS, FGF7, MTOR, KRAS, PTEN, BRAF, EFNA1

Caption: Components of GFI on KEGG gene networks. The genes presenting the highest components of GFI are are highlighted on six significant KEGG gene networks. (a) Apoptosis, (b) Cell cycle, (c) MAPK signaling pathway, (d) mTOR signaling pathway, (e) PI3K Akt signaling pathway, (f) Rap1 signaling pathay. All results are obtained using BC data.
Paper: Frailness and resilience of gene networks predicted by detection of co-occurring mutations via a stochastic perturbative approach. Matteo Bersanelli, et al. Sci Rep. 2020;10:2643. PMC7021762, Figure 7
Pathway figure: Components of GFI on KEGG gene networks
